Ortholog: photosystem II CP43 chlorophyll apoprotein
KEGG ortholog K02705
Symbol: psbC

[Pathways]
* Photosynthesis (map00195)
* Metabolic pathways (map01100)

[Modules]
* Photosystem II (M00161)

[Functional classification]
* KEGG Orthology (KO) > Brite Hierarchies > Protein families: metabolism > Photosynthesis proteins
* Photosynthesis proteins > Photosystem and electron transport system > Photosystem II (P680 chlorophyll a) [OT] > Main subunits

[Genes in model organisms]
* Arabidopsis thaliana (thale cress): psbC
* Oryza sativa japonica (Japanese rice): psbC
* Synechocystis sp. PCC 6803: psbC
